Curated chemical-gene interactions, Comparative Toxicogenomics Database
Organism: Danio rerio

Effects on cell and tissue processes:
- [azo rubin S affects cytosine metabolic process] which results in increased abundance of the compound, in Embryo, Nonmammalian (PMID 35146542)

Compound: Flucytosine (MeSH D005437)
